Automatic matches of the figure's words to Homo sapiens gene names (unchecked): ANGPT2, VPS51, DECR1, CXCL10, CXCL11, CXCL12, CXCL13, CXCL14, CXCL9, PF4, CXCL1, CXCL2, CXCL3, CXCL5, CXCL6, CXCL8, PPBP, NFKB1, RELA, RELB, REL, NFKB2, TGFB1, TGFB2, TGFB3, MAPK1, MAPK3, MAPK11, MAPK12, MAPK13, MAPK14, MAPK8, MAPK9, MAPK10, CRK, AIMP2, GRAP2, AHSA1, POLDIP2, EPHB2, SMAD1, SMAD4, SMAD5, SMAD6, SMAD7, SMAD9, SMAD2, SMAD3, TGFBR2

Caption: Effects of AngII on the TGF-β/SMAD signaling pathway, inflammation, OS and fibrosis pathway. Binding of ANGII to AT1R, irritate MAPK complex to activate SMAD complex to enter the nucleus and express fibrotic genes. NF-kB activated by AngII/AT1R interaction increase the expression of molecules related to inflammation. AngII up-regulates the expression of NOX that help to increase of OS. These pathological conditions are parallel with adhesion formation post-surgical pathogenesis. NF-kB, nuclear factor kappa B; TGF-β, transforming growth factor β; OS, oxidative stress; NOX, NADH oxidase; AngII/AT1R angiotensin II/angiotensin II type 1 receptor; ROS, reactive oxygen species.
Paper: The Potential Association between the Risk of Post-Surgical Adhesion and the Activated Local Angiotensin II Type 1 Receptors: Need for Novel Treatment Strategies. Mahmood Tavakkoli, et al. Gastrointest Tumors. 2021 Jun;8(3):107-114. PMC8280452, F2
Pathway figure: Potential Association between the Risk of Post-Surgical Adhesion and the Activated Local Angiotensin II Type 1 Receptors: Need for Novel Treatment Strategies
